SP9: pathway-derived functional interactions
Reactome functional interaction network. Organism: Homo sapiens.

SP9 is acted on by [expression control] CTBP2, E2F6, TCF12, TCF7L2.